An enzyme

Name of this enzyme: EC 2.7.1.69 (no accepted name)
EC 2.7.1.69
Class: Transferases > Transferring phosphorus-containing groups > Phosphotransferases with an alcohol group as acceptor

Comment:
- Transferred entry: protein-Npi-phosphohistidine-sugar phosphotransferase, now covered by EC 2.7.1.191 protein-Npi-phosphohistidine-D-mannose phosphotransferase, EC 2.7.1.192 protein-Npi-phosphohistidine-N-acetylmuramate phosphotransferase, EC 2.7.1.193 protein-Npi-phosphohistidine-N-acetyl-D-glucosamine phosphotransferase, EC 2.7.1.194 protein-Npi-phosphohistidine-L-ascorbate phosphotransferase, EC 2.7.1.195 protein-Npi-phosphohistidine-2-O-alpha-mannosyl-D-glycerate phosphotransferase, EC 2.7.1.196 protein-Npi-phosphohistidine-N,N'-diacetylchitobiose phosphotransferase, EC 2.7.1.197 protein-Npi-phosphohistidine-D-mannitol phosphotransferase, EC 2.7.1.198 protein-Npi-phosphohistidine-D-sorbitol phosphotransferase, EC 2.7.1.199 protein-Npi-phosphohistidine-D-glucose phosphotransferase, EC 2.7.1.200 protein-Npi-phosphohistidine-galactitol phosphotransferase, EC 2.7.1.201 protein-Npi-phosphohistidine-trehalose phosphotransferase, EC 2.7.1.202 protein-Npi-phosphohistidine-D-fructose phosphotransferase, EC 2.7.1.203 protein-Npi-phosphohistidine-D-glucosaminate phosphotransferase, EC 2.7.1.204 protein-Npi-phosphohistidine-D-galactose phosphotransferase, EC 2.7.1.205 protein-Npi-phosphohistidine-cellobiose phosphotransferase, EC 2.7.1.206 protein-Npi-phosphohistidine-L-sorbose phosphotransferase, EC 2.7.1.207 protein-Npi-phosphohistidine-lactose phosphotransferase and EC 2.7.1.208 protein-Npi-phosphohistidine-maltose phosphotransferase.

Orthologs:
- PTS system, N-acetylmuramic acid-specific IIB component (PTS-Mur-EIIB, murP, K11191)
- PTS system, arbutin-like IIB component (PTS-Arb-EIIB, glvB, K02749)
- PTS system, beta-glucosides-specific IIB component (PTS-Bgl-EIIB, bglF, K02756)
- PTS system, D-glucosamine-specific IIB component (PTS-Dgl-EIIB, gamP, K02764)
- PTS system, maltose and glucose-specific IIB component (PTS-Mal-EIIB, malX, K02790)

History:
- EC 2.7.1.69 created 1972, modified 2000, deleted 2016
